SusR3 - Bacteroidaceae
Bacteroidaceae, RegPrecise 3

Biological process: Polysaccharides utilization
Regulator family: [Other]
Regulator type: Transcription factor
Genomes: Bacteroides thetaiotaomicron VPI-5482 (5 genes); Bacteroides ovatus ATCC 8483 (5 genes)
Most common sites: ATCCACTTTTTAGGCCTC, ATCCACTTATTATACCCT, AACCACTTTTTTGGATAT, ATCCACTTATTGACCCCT

Regulated gene orthologs, most conserved first:
- susC3 (SusC3, outer membrane protein involved in polysaccharides binding): 2 of 2 genomes (BT3310, BACOVA_00942)
- susD3 (SusD3, outer membrane protein): 2 of 2 genomes (BT3311, BACOVA_00943)
- PF02055 (Predicted O-glycosyl hydrolase): 2 of 2 genomes (BT3312, BACOVA_00944)
- BT3313 (Conserved hypothetical protein): 2 of 2 genomes (BT3313, BACOVA_00945)
- bglB (Predicted thermostable beta-glucosidase B): 2 of 2 genomes (BT3314, BACOVA_00946)
